MNXR180528: Phosphoribosylamine-glycine Ligase

Reaction: 5-phospho-beta-D-ribosylamine + glycine + ATP = ADP + 5-Phospho-D-Ribosyl-Glycinemide + phosphate
Not balanced or not checked.
EC numbers: 6.3.4.13 (phosphoribosylamine--glycine ligase)

The same reaction in each source database:
- ModelSEED rxn34052 (Phosphoribosylamine-glycine Ligase; JM_Cre_483): ATP + Glycine + 5-Phosphoribosylamine = ADP + Phosphate + 5-Phospho-D-Ribosyl-Glycinemide
